Regulator: SU11274
Type: chemical
Organism: Homo sapiens
Identifier: CID:9549297

Targets:
1. SU11274 (chemical) down-regulates MET by chemical inhibition. Other